A KEGG ortholog group

Functional classification
KEGG Orthology (KO) > Brite Hierarchies > Protein families: metabolism > Polyketide biosynthesis proteins
Polyketide biosynthesis proteins > Polyketide tailoring proteins > Methylase

The ortholog described above: O-methyltransferase
KEGG ortholog K15471
Symbol: rhiI
EC: 2.1.1.-

References
Partida-Martinez LP and Hertweck C. A gene cluster encoding rhizoxin biosynthesis in "Burkholderia rhizoxina", the bacterial endosymbiont of the fungus Rhizopus microsporus. Chembiochem 8:41-5 (2007) doi:10.1002/cbic.200600393
Brendel N et al. A cryptic PKS-NRPS gene locus in the plant commensal Pseudomonas fluorescens Pf-5 codes for the biosynthesis of an antimitotic rhizoxin complex. Org Biomol Chem 5:2211-3 (2007) doi:10.1039/b707762a
